MNXR187563: reaction in the MetaNetX namespace

Reaction: Ceramide (MNXM1105911) + Lecithin (MNXM1107699) = Sphingomyelin (MNXM1107931) + DIACYLGLYCEROL (MNXM1108365)
Not balanced or not checked.
Compounds:
- Ceramide (MNXM1105911; seedM:cpd00167), C19H36NO3*, charge 0, SMILES [*]C(=O)N[C@@H](CO)[C@H](O)/C=C/CCCCCCCCCCCCC
- Lecithin (MNXM1107699; seedM:cpd11624), C10H18NO8P*2, charge 0, SMILES [*]C(=O)OCC(COP(=O)([O-])OCC[N+](C)(C)C)OC([*])=O
- Sphingomyelin (MNXM1107931; seedM:cpd00431), C24H48N2O6P*, charge 0, SMILES [*]C(=O)N[C@@H](COP(=O)([O-])OCC[N+](C)(C)C)[C@H](O)/C=C/CCCCCCCCCCCCC
- DIACYLGLYCEROL (MNXM1108365; seedM:cpd26855), C5H6O5*2, charge 0, SMILES [*]C(=O)OCC(CO)OC([*])=O

The same reaction in each source database:
- ModelSEED rxn47645: Ceramide + Lecithin = Sphingomyelin + DIACYLGLYCEROL
